CA2 (Homo sapiens): relations recorded in Recon X
Pathway Commons derived these pairs by rule from the database's reactions. Any PMIDs belong to those reactions, and may not test the pair.

CA2 catalyses a step that follows the step catalysed by ABTB2 [PMID 1657986, 7574487, 11101628, 11172051, 11676494, 12054464 and 1 more]; ALDH1L1 [PMID 7574487, 11101628, 11172051, 11676494, 14600151]; AQP8 [PMID 7574487, 11101628, 11172051, 11676494, 14600151, 15749715]; CAT [PMID 1657986, 7574487, 11101628, 11172051, 11676494, 12054464 and 1 more]; ITPA [PMID 7574487, 10727395, 11101628, 11172051, 11676494, 14600151]; RRM1 [PMID 7574487, 11101628, 11172051, 11676494, 14600151, 14722772]; RRM2 [PMID 7574487, 11101628, 11172051, 11676494, 14600151, 14722772]; RRM2B [PMID 7574487, 11101628, 11172051, 11676494, 14600151, 14722772]; SLC11A2 [PMID 7574487, 11076394, 11076396, 11101628, 11172051, 11676494 and 2 more]; SLC13A3 [PMID 7574487, 11076394, 11076396, 11101628, 11172051, 11676494 and 2 more]; SLC4A1 [PMID 7574487, 11101628, 11172051, 11302728, 11676494, 12027221 and 2 more]; SLC4A10 [PMID 120192, 234739, 1554744, 2169869, 3080418, 4994926 and 21 more]; SLC4A2 [PMID 7574487, 11101628, 11172051, 11302728, 11676494, 12027221 and 2 more]; SLC4A7 [PMID 7574487, 10993873, 11101628, 11172051, 11676494, 11875267 and 2 more]; SLC4A8 [PMID 120192, 234739, 1554744, 2169869, 3080418, 4994926 and 21 more]; SLC4A9 [PMID 7574487, 11101628, 11172051, 11302728, 11676494, 12027221 and 2 more]; SLC5A1 [PMID 2490366, 7574487, 8063771, 11024018, 11034615, 11101628 and 4 more]; SLC7A9 [PMID 7574487, 11076394, 11076396, 11101628, 11172051, 11676494 and 2 more]; SLCO1A2 [PMID 7574487, 8787677, 9007731, 9334206, 11101628, 11172051 and 3 more]; SLCO1B1 [PMID 7574487, 9007731, 9334206, 10358072, 11101628, 11172051 and 3 more]; SLCO1C1 [PMID 7574487, 9007731, 9334206, 11101628, 11172051, 11676494 and 2 more]; SLCO2A1 [PMID 7574487, 8787677, 9334206, 11101628, 11172051, 11676494 and 2 more]; SLCO2B1 [PMID 7574487, 9007731, 9334206, 11101628, 11172051, 11676494 and 2 more]; SLCO3A1 [PMID 7574487, 8787677, 9007731, 9334206, 11101628, 11172051 and 3 more]; SLCO4A1 [PMID 7574487, 8787677, 9007731, 9334206, 11101628, 11172051 and 3 more].
CA2 catalyses a step that precedes the step catalysed by ACACA [PMID 7574487, 11101628, 11172051, 11676494, 14600151]; ACACB [PMID 7574487, 11101628, 11172051, 11676494, 14600151]; AQP8 [PMID 120192, 234739, 1373524, 1510932, 1554744, 2169869 and 79 more]; ATP6V0A1 [PMID 120192, 234739, 1554744, 2169869, 3080418, 4994926 and 21 more]; ATP6V0A2 [PMID 120192, 234739, 1554744, 2169869, 3080418, 4994926 and 21 more]; ATP6V0A4 [PMID 120192, 234739, 1554744, 2169869, 3080418, 4994926 and 21 more]; ATP6V0B [PMID 120192, 234739, 1554744, 2169869, 3080418, 4994926 and 21 more]; ATP6V0C [PMID 120192, 234739, 1554744, 2169869, 3080418, 4994926 and 21 more]; ATP6V0D1 [PMID 120192, 234739, 1554744, 2169869, 3080418, 4994926 and 21 more]; ATP6V0D2 [PMID 120192, 234739, 1554744, 2169869, 3080418, 4994926 and 21 more]; ATP6V0E1 [PMID 120192, 234739, 1554744, 2169869, 3080418, 4994926 and 21 more]; ATP6V1A [PMID 120192, 234739, 1554744, 2169869, 3080418, 4994926 and 21 more]; ATP6V1B1 [PMID 120192, 234739, 1554744, 2169869, 3080418, 4994926 and 21 more]; ATP6V1B2 [PMID 120192, 234739, 1554744, 2169869, 3080418, 4994926 and 21 more]; ATP6V1C1 [PMID 120192, 234739, 1554744, 2169869, 3080418, 4994926 and 21 more]; ATP6V1C2 [PMID 120192, 234739, 1554744, 2169869, 3080418, 4994926 and 21 more]; ATP6V1D [PMID 120192, 234739, 1554744, 2169869, 3080418, 4994926 and 21 more]; ATP6V1E1 [PMID 120192, 234739, 1554744, 2169869, 3080418, 4994926 and 21 more]; ATP6V1E2 [PMID 120192, 234739, 1554744, 2169869, 3080418, 4994926 and 21 more]; ATP6V1F [PMID 120192, 234739, 1554744, 2169869, 3080418, 4994926 and 21 more]; ATP6V1G1 [PMID 120192, 234739, 1554744, 2169869, 3080418, 4994926 and 21 more]; ATP6V1G2 [PMID 120192, 234739, 1554744, 2169869, 3080418, 4994926 and 21 more]; ATP6V1G3 [PMID 120192, 234739, 1554744, 2169869, 3080418, 4994926 and 21 more]; ATP6V1H [PMID 120192, 234739, 1554744, 2169869, 3080418, 4994926 and 21 more]; CAD [PMID 7574487, 11101628, 11172051, 11676494, 14600151].
CA2 catalyses a step that precedes the step catalysed by GNE [PMID 4310599, 7574487, 11101628, 11172051, 11278832, 11676494 and 1 more]; ITPA [PMID 7574487, 10727395, 11101628, 11172051, 11676494, 14600151]; SLC11A2 [PMID 7574487, 11076394, 11076396, 11101628, 11172051, 11676494 and 2 more]; SLC13A3 [PMID 7574487, 11076394, 11076396, 11101628, 11172051, 11676494 and 2 more]; SLC26A1 [PMID 7574487, 11101628, 11172051, 11676494, 12759755, 14600151]; SLC26A11 [PMID 7574487, 11101628, 11172051, 11676494, 12759755, 14600151]; SLC26A2 [PMID 7574487, 11101628, 11172051, 11676494, 12759755, 14600151]; SLC26A3 [PMID 7574487, 11101628, 11172051, 11676494, 12759755, 14600151]; SLC26A7 [PMID 7574487, 11101628, 11172051, 11676494, 12759755, 14600151]; SLC26A9 [PMID 7574487, 11101628, 11172051, 11676494, 12759755, 14600151]; SLC4A1 [PMID 7574487, 11101628, 11172051, 11302728, 11676494, 12027221 and 2 more]; SLC4A10 [PMID 7574487, 11101628, 11172051, 11676494, 14600151, 14722772]; SLC4A2 [PMID 7574487, 11101628, 11172051, 11302728, 11676494, 12027221 and 2 more]; SLC4A7 [PMID 7574487, 10993873, 11101628, 11172051, 11676494, 11875267 and 2 more]; SLC4A8 [PMID 7574487, 11101628, 11172051, 11676494, 14600151, 14722772]; SLC4A9 [PMID 7574487, 11101628, 11172051, 11302728, 11676494, 12027221 and 2 more]; SLC5A1 [PMID 2490366, 7574487, 8063771, 11024018, 11034615, 11101628 and 4 more]; SLC7A9 [PMID 7574487, 11076394, 11076396, 11101628, 11172051, 11676494 and 2 more]; SLCO1A2 [PMID 7574487, 8787677, 9007731, 9334206, 11101628, 11172051 and 3 more]; SLCO1B1 [PMID 7574487, 9007731, 9334206, 10358072, 11101628, 11172051 and 3 more]; SLCO1C1 [PMID 7574487, 9007731, 9334206, 11101628, 11172051, 11676494 and 2 more]; SLCO2A1 [PMID 7574487, 8787677, 9334206, 11101628, 11172051, 11676494 and 2 more]; SLCO2B1 [PMID 7574487, 9007731, 9334206, 11101628, 11172051, 11676494 and 2 more]; SLCO3A1 [PMID 7574487, 8787677, 9007731, 9334206, 11101628, 11172051 and 3 more]; SLCO4A1 [PMID 7574487, 8787677, 9007731, 9334206, 11101628, 11172051 and 3 more].
CA2 catalyses a step that precedes the step catalysed by TCIRG1 [PMID 120192, 234739, 1554744, 2169869, 3080418, 4994926 and 21 more].
CA2 controls consumption of carbon dioxide [PMID 7574487, 11101628, 11172051, 11676494, 14600151]; hydrogencarbonate [PMID 120192, 234739, 1554744, 2169869, 3080418, 4994926 and 18 more]; water [PMID 7574487, 11101628, 11172051, 11676494, 14600151].
CA2 controls production of carbon dioxide [PMID 120192, 234739, 1554744, 2169869, 3080418, 4994926 and 18 more]; hydrogencarbonate [PMID 7574487, 11101628, 11172051, 11676494, 14600151]; water [PMID 120192, 234739, 1554744, 2169869, 3080418, 4994926 and 18 more].
CA2 controls transport of the chemical decanoate [PMID 16858612].